Relations of Homo sapiens TINAG in Comparative Toxicogenomics Database, through Pathway Commons

TINAG is affected by 4,4'-sulfonyldiphenol [PMID 31601247]; Vincristine [PMID 23649840]; aflatoxin B1 [PMID 30157460]; amiodarone [PMID 19774075]; aristolochic acid A [PMID 33212167]; benzo[a]pyrene [PMID 27901495]; butanal [PMID 26079696]; cadmium dichloride [PMID 25596134]; calcitriol [PMID 16002434]; cidofovir anhydrous [PMID 25596134]; cyclosporin A [PMID 25596134]; dioxygen [PMID 25596134]; ethyl methanesulfonate [PMID 23649840]; formaldehyde [PMID 23649840]; methyl methanesulfonate [PMID 23649840]; pentanal [PMID 26079696]; sodium arsenite [PMID 29319823]; valproic acid [PMID 29154799]; zoledronic acid [PMID 24714768, 25596134].